A KEGG ortholog group

[Pathways]
  Photosynthesis - antenna proteins (map00196)
  Metabolic pathways (map01100)

[Functional classification]
  KEGG Orthology (KO) > Brite Hierarchies > Protein families: metabolism > Photosynthesis proteins
  Enzymes > 4. Lyases > 4.4  Carbon-sulfur lyases > 4.4.1  Carbon-sulfur lyases (only sub-subclass identified to date) > 4.4.1.32  C-phycocyanin alpha-cysteine-84 phycocyanobilin lyase
  Photosynthesis proteins > Antenna proteins > Phycobilisome - Cyanobacteria, Red alga [OT] > Phycocyanin (PC)

The ortholog described above: phycocyanobilin lyase subunit alpha
KEGG ortholog K02288
Symbol: cpcE
EC: 4.4.1.32

[Genes in model organisms]
  Synechocystis sp. PCC 6803: cpcE

[Cross-references]
  COG: COG1413
  GO: 0016829

[References]
  Bhalerao RP et al. Cloning of the cpcE and cpcF genes from Synechococcus sp. PCC 6301 and their inactivation in Synechococcus sp. PCC 7942. Plant Mol Biol 26:313-26 (1994) PMID:7524727
